Reactions recorded in ECMDB (Escherichia coli K-12 MG1655)

Fe3+ + ferroxamine minus Fe(3) => Ferroxamine (PMID 21988831)
2 [4Fe-4S] iron-sulfur cluster + 2 Hydrogen ion + Hydrogen peroxide => 2 [3Fe-4S] damaged iron-sulfur cluster + 2 Fe3+ + 2 Water (PMID 21988831)
2 [4Fe-4S] iron-sulfur cluster + 2 Hydrogen ion + 2 Nitric oxide => 2 [3Fe-4S] damaged iron-sulfur cluster + 2 Fe3+ + Water + Nitrous oxide (PMID 21988831)
Coenzyme A + Pyruvic acid <=> Acetyl-CoA + Formic acid (R00212; PMID 21988831)
Acetaldehyde + Coenzyme A + NAD <=> Acetyl-CoA + Hydrogen ion + NADH (R00228; PMID 21988831)
2 Glyoxylic acid <=> Tartronate semialdehyde + Carbon dioxide (R00013)
Pyruvic acid + Thiamine pyrophosphate <=> 2-(a-Hydroxyethyl)thiamine diphosphate + Carbon dioxide (R00014)
Chitobiose + Water <=> 2 N-Acetyl-D-glucosamine (R00022)
D-Maltose + Water <=> 2 alpha-D-Glucose (R00028)
2 5-Aminolevulinic acid <=> Porphobilinogen + 2 Water (R00036)
2 6,7-Dimethyl-8-(1-D-ribityl)lumazine <=> Riboflavin + 5-Amino-6-ribitylamino uracil (R00066)
Oxygen + 4 Fe2+ + 4 Hydrogen ion <=> 4 Fe3+ + 2 Water (R00078)
4 Porphobilinogen + Water <=> Hydroxymethylbilane + 4 Ammonia (R00084)
Adenosine triphosphate + Water <=> ADP + Phosphate (R00086)
Adenosine triphosphate + Water <=> Adenosine monophosphate + Pyrophosphate (R00087)
2 L-Glutamate + NAD <=> L-Glutamine + alpha-Ketoglutarate + NADH + Hydrogen ion (R00093)
2 Glutathione + NAD <=> Glutathione disulfide + NADH + Hydrogen ion (R00094)
NAD + 2 Cob(II)alamin + 2 Water + Hydrogen ion <=> NADH + 2 Aquacobalamin (R00097)
NAD + Water <=> Adenosine monophosphate + Nicotinamide ribotide (R00103)
Adenosine triphosphate + NAD <=> ADP + NADP (R00104)
2 L-Glutamate + NADP <=> L-Glutamine + alpha-Ketoglutarate + NADPH + Hydrogen ion (R00114)
2 D-Alanine + Adenosine triphosphate <=> ADP + D-Alanyl-D-alanine + Hydrogen ion + Phosphate (R01150; PMID 21988831)
2 Glutathione + NADP <=> Glutathione disulfide + NADPH + Hydrogen ion (R00115)
NADP + Water <=> Phosphate + NAD (R00118)
Diadenosine tetraphosphate + Water <=> 2 ADP (R00125)
Adenosine triphosphate + Dephospho-CoA <=> ADP + Coenzyme A (R00130)
Adenosine triphosphate + Nicotinamide ribotide <=> Pyrophosphate + NAD (R00137)
Adenosine triphosphate + Ammonia + Carbon dioxide <=> ADP + Carbamoylphosphate (R00150)
Adenosine triphosphate + Flavin Mononucleotide <=> Pyrophosphate + FAD (R00161)
Adenosine triphosphate + Pyridoxal <=> ADP + Pyridoxal 5'-phosphate (R00174)
Phosphate + Pyrophosphate + S-Adenosylmethionine <=> Adenosine triphosphate + L-Methionine + Water (R00177)
Adenosine monophosphate + Water <=> Adenosine + Phosphate (R00183)
Adenosine triphosphate + Nicotinic acid adenine dinucleotide + Ammonia <=> Adenosine monophosphate + Pyrophosphate + NAD (R00189; PMID 22102590)
Adenosine monophosphate + Pyrophosphate <=> Adenine + Phosphoribosyl pyrophosphate (R00190)
Water + PGP(12:0/12:0) => PG(12:0/12:0) + Phosphate (PMID 21988831)
L-Lactic acid + 2 Ferricytochrome c + Ferricytochrome c <=> Pyruvic acid + 2 Ferrocytochrome c + 2 Hydrogen ion + Ferrocytochrome c (R00196; PMID 22102590)
Adenosine triphosphate + Pyruvic acid + Water <=> Adenosine monophosphate + Phosphoenolpyruvic acid + Phosphate (R00199)
Adenosine triphosphate + Pyruvic acid <=> ADP + Phosphoenolpyruvic acid (R00200)
Pyruvaldehyde + NAD + Water <=> Pyruvic acid + NADH + Hydrogen ion (R00203)
Acetyl-CoA + Formic acid <=> Coenzyme A + Pyruvic acid (R00212)
L-Malic acid + NAD <=> Pyruvic acid + Carbon dioxide + NADH + Hydrogen ion (R00214)
(R)-Malate + NAD <=> Pyruvic acid + Carbon dioxide + NADH + Hydrogen ion (R00215)
L-Malic acid + NADP <=> Pyruvic acid + Carbon dioxide + NADPH + Hydrogen ion (R00216)
D-Serine <=> Pyruvic acid + Ammonia (R00221)
Water + PGP(14:0/14:0) => PG(14:0/14:0) + Phosphate (PMID 21988831)
(S)-2-Acetolactate + Carbon dioxide <=> 2 Pyruvic acid (R00226)
Acetyl adenylate + Coenzyme A <=> Adenosine monophosphate + Acetyl-CoA (R00236)
Adenosine triphosphate + L-Glutamate <=> ADP + L-Glutamyl 5-phosphate + L-Glutamic acid 5-phosphate (R00239)
L-Glutamate + NAD + Water <=> alpha-Ketoglutarate + Ammonia + NADH + Hydrogen ion (R00243)
L-Glutamic-gamma-semialdehyde + NAD + Water <=> L-Glutamate + NADH + Hydrogen ion (R00245)
L-Glutamate + NADP + Water <=> alpha-Ketoglutarate + Ammonia + NADPH + Hydrogen ion (R00248)
Water + PGP(14:1(7Z)/14:1(7Z)) => PG(14:1(7Z)/14:1(7Z)) + Phosphate (PMID 21988831)
Adenosine triphosphate + L-Glutamate + Ammonia <=> ADP + Phosphate + L-Glutamine (R00253)
L-Glutamine + Water <=> L-Glutamate + Ammonia (R00256)
Acetyl-CoA + L-Glutamate <=> Coenzyme A + N-Acetyl-L-alanine (R00259)
L-Glutamate <=> gamma-Aminobutyric acid + Carbon dioxide (R00261)
Isocitric acid + NADP <=> alpha-Ketoglutarate + Carbon dioxide + NADPH + Hydrogen ion (R00267)
Oxalosuccinic acid <=> alpha-Ketoglutarate + Carbon dioxide (R00268)
Pyridoxamine 5'-phosphate + Water + Oxygen <=> Pyridoxal 5'-phosphate + Ammonia + Hydrogen peroxide (R00277; PMID 22102590)
Water + PGP(16:0/16:0) => PG(16:0/16:0) + Phosphate (PMID 21988831)